Pathway figure: Schematic representation of the S
Paper: Characterization and Evolution of the Cell Cycle-Associated Mob Domain-Containing Proteins in Eukaryotes. Nicola Vitulo, et al. Evol Bioinform Online. 2007;3:121-158. PMC2684140, F9
Text mining of the figure suggests these Homo sapiens genes: CDK1, MOB2, ACE2

Caption: Schematic representation of the S. cerevisiae RAM network. The protein kinase Kic1 associates with the proteins Sog2 and Hym1 to form a complex necessary for proper localization and function of Cbk1. In analogy to its counterpart Cdc15 in the MEN network, Kic1 likely activates Cbk1 directly. Pag1 interacts with Kic1 and Cbk1 facilitating its activation. Cbk1 requires the interaction with Mob2 for activation and to regulate the transcription factor Ace2, essential for cell separation to occur, through the transcription of genes involved in cell wall synthesis in a daughter cell specific way. The Cbk-Mob2 complex also regulates polarized growth of cells, proper bud site selection and formation of mating projections through a largely uncharacterized Ace2 independent pathway.
